Organism: Homo sapiens
Source: PhosphoSitePlus regulatory sites

Modified sites with a known effect (3):
- S27 phosphorylation: GGSTTSGsRRSRRRS | function: activity, induced; molecular association, regulation; intracellular localization; activity, inhibited | process: cell growth, inhibited; cell motility, inhibited | protein binding: IP3R2 (induced) | PMID 20534587; 23144458; 31652779; 35805121
- S30 phosphorylation: TTSGSRRsRRRSGDG | function: activity, induced; molecular association, regulation; intracellular localization; activity, inhibited | process: cell growth, inhibited; cell motility, inhibited | protein binding: IP3R2 (induced) | PMID 20534587; 23144458; 31652779; 35805121
- S34 phosphorylation: SRRSRRRsGDGEPPG | function: activity, inhibited | process: cell growth, inhibited; cell motility, inhibited | PMID 31036819; 31652779

Protein: ORAI1 (ORAI calcium release-activated calcium modulator 1)
Protein type: Channel, calcium; Membrane protein, integral; Membrane protein, multi-pass
UniProt: Q96D31
